Dimethylallyl diphosphate biosynthesis in Francisella tularensis subsp. holarctica (strain LVS)

Class: Isoprenoid biosynthesis

Sub-pathway: dimethylallyl diphosphate from (2E)-4-hydroxy-3-methylbutenyl diphosphate
Step 1 of 1: 4-hydroxy-3-methylbut-2-enyl diphosphate reductase, gene ispH (FTL_0327), UniProt Q2A587, EC 1.17.7.4
  isopentenyl diphosphate + 2 oxidized [2Fe-2S]-[ferredoxin] + H2O = (2E)-4-hydroxy-3-methylbut-2-enyl diphosphate + 2 reduced [2Fe-2S]-[ferredoxin] + 2 H(+) [RHEA:24488]
  dimethylallyl diphosphate + 2 oxidized [2Fe-2S]-[ferredoxin] + H2O = (2E)-4-hydroxy-3-methylbut-2-enyl diphosphate + 2 reduced [2Fe-2S]-[ferredoxin] + 2 H(+) [RHEA:24825]
  Cofactors: [4Fe-4S] cluster
  Evidence for the pathway: by sequence model
